DVU2802 regulon
Desulfovibrio vulgaris Hildenborough, RegPrecise 3

Regulator family: GntR/Others
Regulator locus tag: DVU2802
Regulog: DVU2802 - Desulfovibrionales
Regulator type: Transcription factor
Size: 7 genes in 1 operons
Method: comparative genomics reconstruction; positions are relative to the first gene's start codon

Regulated operons:
Operon DVU2802-DVU2803-DVU2804-DVU2805-DVU2806-DVU2807-DVU2808
  Site: ATCTGGTTGGGCCAGAA at -16 (score 6.2)
  DVU2802: Transcriptional regulator, GntR family
  DVU2803: membrane protein, putative
  DVU2804: Metal-dependent hydrolases of the beta-lactamase superfamily II
  DVU2805: cobalamin synthesis protein/P47K family
  DVU2806: MotA/TolQ/ExbB proton channel family protein
  DVU2807: biopolymer transport protein, ExbD/TolR family
  DVU2808: TonB domain protein
